A mathematical model


Rules and equations
- d(v1)/dt = (-mb(v1)) * (v1 - 0.5) - 26 * r1 * (v1 + 0.95) - gca * ca1 * (v1 - 1.2) - gh * h1 * (v1 + 0.95) - gsynee * s1 * (v1 + 0) - gsyni * (v1 + 0.75) * (s2 + s3) + ie1
- d(r1)/dt = 1 / tr1 * (-r1 + rb(v1))
- d(ca1)/dt = 1 / 14 * (-ca1 + cab(v1))
- d(h1)/dt = 1 / 45 * (-h1 + 3 * ca1)
- d(f1)/dt = 1 / tsyn * (-f1 + heav(v2 - w))
- d(s1)/dt = 1 / tsyn * (-s1 + f1)
- d(f2)/dt = 1 / tsyni * (-f2 + heav(v3 - w))
- d(s2)/dt = 1 / tsyni * (-s2 + f2)
- d(f3)/dt = 1 / tsyni * (-f3 + heav(v4 - w))
- d(s3)/dt = 1 / tsyni * (-s3 + f3)
- d(v2)/dt = (-mb(v2)) * (v2 - 0.5) - 26 * r2 * (v2 + 0.95) - gca * ca2 * (v2 - 1.2) - gh * h2 * (v2 + 0.95) - gsynee * s4 * (v2 + 0) - gsyni * (v2 + 0.75) * (s5 + s6) + ie2
- d(r2)/dt = 1 / tr2 * (-r2 + rb(v2))
- d(ca2)/dt = 1 / 14 * (-ca2 + cab(v2))
- d(h2)/dt = 1 / 45 * (-h2 + 3 * ca2)
- d(f4)/dt = 1 / tsyn * (-f4 + heav(v1 - w))
- d(s4)/dt = 1 / tsyn * (-s4 + f4)
- d(f5)/dt = 1 / tsyni * (-f5 + heav(v3 - w))
- d(s5)/dt = 1 / tsyni * (-s5 + f5)
- d(f6)/dt = 1 / tsyni * (-f6 + heav(v4 - w))
- d(s6)/dt = 1 / tsyni * (-s6 + f6)
- d(v3)/dt = (-mb(v3)) * (v3 - 0.5) - 26 * r3 * (v3 + 0.95) - gcai * ca3 * (v3 - 1.2) - gsyni * s7 * (v3 + 0.75) - gsynei * (v3 + 0) * (s8 + s9)
- d(r3)/dt = 1 / tr3 * (-r3 + rb(v3))
- d(ca3)/dt = 1 / 14 * (-ca3 + cab(v3))
- d(f7)/dt = 1 / tsyni * (-f7 + heav(v4 - w))
- d(s7)/dt = 1 / tsyni * (-s7 + f7)
- d(f8)/dt = 1 / tsyn * (-f8 + heav(v1 - w))
- d(s8)/dt = 1 / tsyn * (-s8 + f8)
- d(f9)/dt = 1 / tsyn * (-f9 + heav(v2 - w))
- d(s9)/dt = 1 / tsyn * (-s9 + f9)
- d(v4)/dt = (-mb(v4)) * (v4 - 0.5) - 26 * r4 * (v4 + 0.95) - gcai * ca4 * (v4 - 1.2) - gsyni * s10 * (v4 + 0.75) - gsynei * (v4 + 0) * (s11 + s12)
- d(r4)/dt = 1 / tr4 * (-r4 + rb(v4))
- d(ca4)/dt = 1 / 14 * (-ca4 + cab(v4))
- d(f10)/dt = 1 / tsyni * (-f10 + heav(v4 - w))
- d(s10)/dt = 1 / tsyni * (-s10 + f10)
- d(f11)/dt = 1 / tsyn * (-f11 + heav(v1 - w))
- d(s11)/dt = 1 / tsyn * (-s11 + f11)
- d(f12)/dt = 1 / tsyn * (-f12 + heav(v2 - w))
- d(s12)/dt = 1 / tsyn * (-s12 + f12)
- n = um(v1, v2)
- t = time

Functions
- max(x, y) = {x if x > y; otherwise y}
- min(x, y) = {x if x < y; otherwise y}
- heav(x) = {0 if x < 0; 0.5 if x = 0; 1 if x > 0; otherwise 0}
- mod(x, y) = {x - y * ceiling(x / y) if x < 0 xor y < 0; otherwise x - y * floor(x / y)}
- cab(v) = 8 * (v + 0.725)^2
- mb(v) = 17.8 + 47.6 * v + 33.8 * v * v
- rb(v) = 1.24 + 3.7 * v + 3.2 * v * v
- um(ve1, ve2) = (ve1 + ve2) / 2

Parameters
v1 = -0.75; r1 = 0.26; ca1 = 0.1; h1 = 0.1; v2 = -0.71; r2 = 0.26; ca2 = 0.1; h2 = 0.1; v3 = -0.75; r3 = 0.26; ca3 = 0.1; v4 = -0.71
r4 = 0.26; ca4 = 0.1; f1 = 0; s1 = 0; f2 = 0; s2 = 0; f3 = 0; s3 = 0; f4 = 0; s4 = 0; f5 = 0; s5 = 0
f6 = 0; s6 = 0; f7 = 0; s7 = 0; f8 = 0; s8 = 0; f9 = 0; s9 = 0; f10 = 0; s10 = 0; f11 = 0; s11 = 0
f12 = 0; s12 = 0; ie1 = 0.6; ie2 = 0.6; gca = 0.1; gh = 4; tr1 = 2.2; tr2 = 2.2; gsynee = 6; gsynei = 6; tsyn = 2; w = -0.1
gcai = 0.25; tr3 = 1.5; tr4 = 1.5; gsyni = 3; tsyni = 8

This is Fig4.ode (SBML model, repository matthiaskoenig/sbmlutils).



XPP model
This model was converted from XPP ode format to SBML using sbmlutils-0.1.5a6.
# Kuznetsova and Deth, JCN, 2007 # 4-cell network, all-to-all connections: E cells (V1, V2) and I cells (V3, V4) init V1=-0.75 R1=0.26 CA1=0.1 H1=0.1 init V2=-0.71 R2=0.26 CA2=0.1 H2=0.1 init V3=-0.75 R3=0.26 CA3=0.1 init V4=-0.71 R4=0.26 CA4=0.1
init F1=0.0 S1=0.0 F2=0.0 S2=0.0 F3=0.0 S3=0.0 F4=0.0 S4=0.0 init F5=0.0 S5=0.0 F6=0.0 S6=0.0 F7=0.0 S7=0.0 F8=0.0 S8=0.0 init F9=0.0 S9=0.0 F10=0.0 S10=0.0 F11=0.0 S11=0.0 F12=0.0 S12=0.0
par Ie1=0.6, Ie2=0.6 #continuos input in both E cells
par GCA=0.1, GH=4. par TR1=2.2, TR2=2.2 par GSYNee=6, GSYNei=6, TSYN=2, W=-0.1 #GSYNee=6 or 11
par GCAi=0.25 par TR3=1.5, TR4=1.5 par GSYNi=3, TSYNi=8
V1'=-MB(V1)*(V1-0.5)-26.*R1*(V1+0.95)-GCA*CA1*(V1-1.2)-GH*H1*(V1+0.95)-GSYNee*S1*(V1+0.0)-GSYNi*(V1+0.75)*(S2+S3)+Ie1 R1'=(1./TR1)*(-R1+RB(V1)) CA1'=(1./14.)*(-CA1+CAB(V1)) H1'=(1./45.)*(-H1+3.*CA1) F1'=(1./TSYN)*(-F1+heav(V2-W)) S1'=(1./TSYN)*(-S1+F1) F2'=(1./TSYNi)*(-F2+heav(V3-W)) S2'=(1./TSYNi)*(-S2+F2) F3'=(1./TSYNi)*(-F3+heav(V4-W)) S3'=(1./TSYNi)*(-S3+F3)
V2'=-MB(V2)*(V2-0.5)-26.*R2*(V2+0.95)-GCA*CA2*(V2-1.2)-GH*H2*(V2+0.95)-GSYNee*S4*(V2+0.0)-GSYNi*(V2+0.75)*(S5+S6)+Ie2 R2'=(1./TR2)*(-R2+RB(V2)) CA2'=(1./14.)*(-CA2+CAB(V2)) H2'=(1./45.)*(-H2+3.*CA2) F4'=(1./TSYN)*(-F4+heav(V1-W)) S4'=(1./TSYN)*(-S4+F4) F5'=(1./TSYNi)*(-F5+heav(V3-W)) S5'=(1./TSYNi)*(-S5+F5) F6'=(1./TSYNi)*(-F6+heav(V4-W)) S6'=(1./TSYNi)*(-S6+F6)
V3'=-MB(V3)*(V3-0.5)-26.*R3*(V3+0.95)-GCAi*CA3*(V3-1.2)-GSYNi*S7*(V3+0.75)-GSYNei*(V3+0.0)*(S8+S9) R3'=(1./TR3)*(-R3+RB(V3)) CA3'=(1./14.)*(-CA3+CAB(V3)) F7'=(1./TSYNi)*(-F7+heav(V4-W)) S7'=(1./TSYNi)*(-S7+F7) F8'=(1./TSYN)*(-F8+heav(V1-W)) S8'=(1./TSYN)*(-S8+F8) F9'=(1./TSYN)*(-F9+heav(V2-W)) S9'=(1./TSYN)*(-S9+F9)
V4'=-MB(V4)*(V4-0.5)-26.*R4*(V4+0.95)-GCAi*CA4*(V4-1.2)-GSYNi*S10*(V4+0.75)-GSYNei*(V4+0.0)*(S11+S12) R4'=(1./TR4)*(-R4+RB(V4)) CA4'=(1./14.)*(-CA4+CAB(V4)) F10'=(1./TSYNi)*(-F10+heav(V4-W)) S10'=(1./TSYNi)*(-S10+F10) F11'=(1./TSYN)*(-F11+heav(V1-W)) S11'=(1./TSYN)*(-S11+F11) F12'=(1./TSYN)*(-F12+heav(V2-W)) S12'=(1./TSYN)*(-S12+F12)
CAB(V)=8.*(V+0.725)^2 MB(V)=17.8+47.6*V+33.8*V*V RB(V)=1.24+3.7*V+3.2*V*V
um(Ve1,Ve2)=(Ve1+Ve2)/2
@ METHOD=stiff, TOLERANCE=.00001 BELL=0 @ dt=.01, total=600, xplot=t,yplot=CA1 @ xmin=0.0,xmax=600,ymin=-1.0,ymax=0.4 @ xlo=0.0,ylo=0.0,xhi=600,yhi=0.4,bound=30000,MAXSTOR=400000
aux n=um(V1,V2)
done
This file has been produced by sbmlutils.
Copyright © 2017 Matthias Koenig
Redistribution and use of any part of this model, with or without modification, are permitted provided that the following conditions are met:
Redistributions of this SBML file must retain the above copyright notice, this list of conditions and the following disclaimer.
Redistributions in a different form must reproduce the above copyright notice, this list of conditions and the following disclaimer in the documentation and/or other materials provided with the distribution.